Pathway figure: SUMO‐mediated DNA replication‐independent DPC repair
Paper: Mechanism and function of DNA replication‐independent DNA‐protein crosslink repair via the SUMO‐RNF4 pathway. Julio C Y Liu, et al. EMBO J. 2021 Sep 15;40(18):e107413. PMC8441304, F6
Possible Homo sapiens genes, matched automatically to the figure's text: TRAIP, RNF4, SPRTN

Caption: Scheme illustrating independent mechanisms of replication‐coupled and SUMO‐mediated replication‐independent DPC repair available to cells. In the absence of RNF4‐mediated DPC resolution, cells containing high loads of DPCs generated after DNA replication fail to elicit a DNA damage checkpoint response and consequently enter mitosis with unresolved DPCs, leading to chromosome segregation defects.
